A lipid-related gene of Saccharomyces cerevisiae S288c (LIPID MAPS Proteome Database).

Subcellular Location: Cytoplasm. Mitochondrion.
GO function: O-acyltransferase activity (IEA)
GO process: lipid metabolic process (IEA)
GO component: mitochondrion (IEA)
Domains: Alpha/Beta hydrolase fold; Lecithin:cholesterol/phospholipid:diacylglycerol acyltransferase

Name of this entry: YJR098C, hypothetical protein (Saccharomyces cerevisiae S288c).